Fluvoxamine
Homo sapiens, Comparative Toxicogenomics Database, MeSH D016666

Fluvoxamine results in decreased activity of protein:
- ABCB11 (PMID 24014644)
- ABCB4 (PMID 28437613)
- CYP19A1 (PMID 26162595)
- CYP1A2 (PMID 11763009)
- KCNH2 (PMID 24052561)
- SCN5A (PMID 19875396)

Fluvoxamine results in increased activity of protein:
- CASP3, CASP7 (PMID 22700542)

Fluvoxamine results in increased expression of protein:
- AVP (PMID 11195401)

Interactions in context:
- Fluvoxamine inhibits the reaction [ABCB11 protein results in increased transport of Taurocholic Acid] (PMID 24014644)
- Palmitic Acid promotes the reaction [Fluvoxamine results in increased activity of CASP3 protein] (PMID 22700542)
- Palmitic Acid promotes the reaction [Fluvoxamine results in increased activity of CASP7 protein] (PMID 22700542)
- CYP1A2 protein binds to and affects the metabolism of Fluvoxamine (PMID 15905806)
- CYP1A2 protein results in increased susceptibility to Fluvoxamine (PMID 18809730)
- Enoxacin inhibits the reaction [CYP1A2 protein affects the metabolism of Fluvoxamine] (PMID 15905806)
- Fluvoxamine inhibits the reaction [CYP1A2 protein affects the metabolism of Olanzapine] (PMID 15545309)
- Fluvoxamine inhibits the reaction [CYP1A2 protein affects the metabolism of Theophylline] (PMID 9029748)
- Fluvoxamine inhibits the reaction [CYP1A2 protein results in increased chemical synthesis of Acetaminophen] (PMID 21915887)
- Fluvoxamine inhibits the reaction [CYP1A2 protein results in increased chemical synthesis of clozapine N-oxide] (PMID 18809730)
- Fluvoxamine inhibits the reaction [CYP1A2 protein results in increased chemical synthesis of norclozapine] (PMID 18809730)
- Fluvoxamine inhibits the reaction [CYP1A2 protein results in increased metabolism of Phenacetin] (PMID 21915887)
- [Fluvoxamine results in decreased activity of CYP1A2 protein] which results in decreased chemical synthesis of 16-O-demethylaconitine metabolite (PMID 21277363)
- [Fluvoxamine results in decreased activity of CYP1A2 protein] which results in decreased metabolism of Phenacetin (PMID 26599973)
- [Fluvoxamine results in decreased activity of CYP1A2 protein] which results in increased chemical synthesis of Aconitine metabolite (PMID 21277363)
- Fluvoxamine inhibits the reaction [CYP3A4 protein results in increased oxidation of and results in increased activity of Haloperidol] (PMID 12584149)
- Fluvoxamine inhibits the reaction [CYP3A5 protein results in increased oxidation of and results in increased activity of Haloperidol] (PMID 12584149)
- HTR2A gene SNP affects the susceptibility to Fluvoxamine (PMID 12607287)
- Fluvoxamine inhibits the reaction [lipopolysaccharide, E coli O55-B5 results in increased expression of ICAM1 mRNA] (PMID 27803785)
- Fluvoxamine binds to and results in decreased activity of KCNH2 protein (PMID 20071423)
- Fluvoxamine inhibits the reaction [KCNH2 protein results in increased transport of Thallium] (PMID 21158687)
- [Terfenadine co-treated with Fluvoxamine] binds to and results in decreased activity of KCNH2 protein (PMID 20071423)
- Fluvoxamine inhibits the reaction [lipopolysaccharide, E coli O55-B5 results in increased expression of NOS2 mRNA] (PMID 27803785)
- Fluvoxamine inhibits the reaction [lipopolysaccharide, E coli O55-B5 results in increased expression of PTGS2 mRNA] (PMID 27803785)
- SCN5A protein affects the susceptibility to Fluvoxamine (PMID 19875396)
- Fluvoxamine inhibits the reaction [lipopolysaccharide, E coli O55-B5 results in increased expression of VCAM1 mRNA] (PMID 27803785)

Effects on cell and tissue processes:
- Fluvoxamine affects cellular calcium ion homeostasis, in Neurons, Cell Line, Tumor (PMID 34748853)
- [Fluvoxamine affects cellular calcium ion homeostasis] which results in increased abundance of Calcium, in Neurons, Cell Line, Tumor (PMID 34748853)
- Fluvoxamine results in decreased cellular metabolic process, in Neurons, Cell Line, Tumor (PMID 34748853)
- Fluvoxamine results in increased positive regulation of cell death, in Adrenal Cortex, Cell Line, Tumor (PMID 26162595)
- Fluvoxamine results in decreased positive regulation of estradiol secretion, in Adrenal Cortex, Cell Line, Tumor (PMID 26162595)
- Fluvoxamine results in decreased positive regulation of testosterone secretion, in Adrenal Cortex, Cell Line, Tumor (PMID 26162595)
- Fluvoxamine affects reactive oxygen species metabolic process, in Neurons, Cell Line, Tumor (PMID 34748853)
- [Fluvoxamine affects reactive oxygen species metabolic process] which results in decreased abundance of Reactive Oxygen Species, in Neurons, Cell Line, Tumor (PMID 34748853)
